# Zellweger syndrome
KEGG disease H01342
Category: Inherited metabolic disorder

Zellweger syndrome (ZS) is the most severe form seen in the peroxisome biogenesis disorder, characterized by neurological dysfunction, craniofacial abnormalities, eye abnormalities, hepatomegaly, and chondrodysplasia punctata. This disease is caused by mutation of peroxisomal biogenesis factor (PEX) genes. Due to the deficiency of functional peroxisomes, several metabolite abnormalities are usually found in ZS patients. Typically, patients accumulate C27-bile acid intermediates.

Genes
- (PBD1A) PEX1 (peroxisomal biogenesis factor 1)
- (PBD2A) PEX5 (peroxisomal biogenesis factor 5)
- (PBD3A) PEX12 (peroxisomal biogenesis factor 12)
- (PBD4A) PEX6 (peroxisomal biogenesis factor 6)
- (PBD5A) PEX2 (peroxisomal biogenesis factor 2)
- (PBD6A) PEX10 (peroxisomal biogenesis factor 10)
- (PBD7A) PEX26 (peroxisomal biogenesis factor 26)
- (PBD8A) PEX16 (peroxisomal biogenesis factor 16)
- (PBD10A) PEX3 (peroxisomal biogenesis factor 3)
- (PBD11A) PEX13 (peroxisomal biogenesis factor 13)
- (PBD12A) PEX19 (peroxisomal biogenesis factor 19)
- (PBD13A) PEX14 (peroxisomal biogenesis factor 14)

Pathways
- Peroxisome (hsa04146)

Drugs
- Cholic acid

Parent group
- Peroxisome biogenesis disorder

Classification
- Human diseases in ICD-11 classification > 05 Endocrine, nutritional or metabolic diseases > Metabolic disorders > Inborn errors of metabolism > 5C57  Peroxisomal diseases

Cross-references
- ICD-11: 5C57.0
- MeSH: D015211
- OMIM: 214100 214110 614859 614862 614866 614870 614872 614876 614882 614883 614886 614887

References
- Wanders RJ. Metabolic and molecular basis of peroxisomal disorders: a review. Am J Med Genet A 126A:355-75 (2004) doi:10.1002/ajmg.a.20661
- Brosius U and Gartner J. Cellular and molecular aspects of Zellweger syndrome and other peroxisome biogenesis disorders. Cell Mol Life Sci 59:1058-69 (2002) doi:10.1007/s00018-002-8486-7
- Walter C et al. Disorders of peroxisome biogenesis due to mutations in PEX1: phenotypes and PEX1 protein levels. Am J Hum Genet 69:35-48 (2001) PMID:11389485 [PEX1]
- Shimozawa N et al. Functional heterogeneity of C-terminal peroxisome targeting signal 1 in PEX5-defective patients. Biochem Biophys Res Commun 262:504-8 (1999) PMID:10462504 [PEX5]
- Okumoto K et al. PEX12, the pathogenic gene of group III Zellweger syndrome: cDNA cloning by functional complementation on a CHO cell mutant, patient analysis, and characterization of PEX12p. Mol Cell Biol 18:4324-36 (1998) PMID:9632816 [PEX12]
- Yahraus T et al. The peroxisome biogenesis disorder group 4 gene, PXAAA1, encodes a cytoplasmic ATPase required for stability of the PTS1 receptor. EMBO J 15:2914-23 (1996) PMID:8670792 [PEX6]
- Gootjes J et al. Novel mutations in the PEX2 gene of four unrelated patients with a peroxisome biogenesis disorder. Pediatr Res 55:431-6 (2004) PMID:14630978 [PEX2]
- Okumoto K et al. Mutations in PEX10 is the cause of Zellweger peroxisome deficiency syndrome of complementation group B. Hum Mol Genet 7:1399-405 (1998) PMID:9700193 [PEX10]
- Matsumoto N et al. Mutations in novel peroxin gene PEX26 that cause peroxisome-biogenesis disorders of complementation group 8 provide a genotype-phenotype correlation. Am J Hum Genet 73:233-46 (2003) PMID:12851857 [PEX26]
- Honsho M et al. Mutation in PEX16 is causal in the peroxisome-deficient Zellweger syndrome of complementation group D. Am J Hum Genet 63:1622-30 (1998) PMID:9837814 [PEX16]
- Muntau AC et al. Defective peroxisome membrane synthesis due to mutations in human PEX3 causes Zellweger syndrome, complementation group G. Am J Hum Genet 67:967-75 (2000) PMID:10958759 [PEX3]
- Shimozawa N et al. Nonsense and temperature-sensitive mutations in PEX13 are the cause of complementation group H of peroxisome biogenesis disorders. Hum Mol Genet 8:1077-83 (1999) PMID:10332040 [PEX13]
- Matsuzono Y et al. Human PEX19: cDNA cloning by functional complementation, mutation analysis in a patient with Zellweger syndrome, and potential role in peroxisomal membrane assembly. Proc Natl Acad Sci U S A 96:2116-21 (1999) PMID:10051604 [PEX19]
- Huybrechts SJ et al. Identification of a novel PEX14 mutation in Zellweger syndrome. J Med Genet 45:376-83 (2008) PMID:18285423 [PEX14]
